MNXR101308: Alpha-1,6-mannosyl-glycoprotein 6-beta-N-acetylglucosaminyltransferase

Reaction: UDP (MNXM1102128) + ((N-acetyl-D-glucosaminyl)4-(alpha-D-mannosyl)2-beta-D-mannosyl-diacetylchitobiosyl)-L-asparagine (protein) (MNXM9348) = UDP-N-acetyl-alpha-D-glucosamine (MNXM1104529) + ((N-acetyl-D-glucosaminyl)3-(alpha-D-mannosyl)2-beta-D-mannosyl-diacetylchitobiosyl)-L-asparagine (protein) (MNXM9347)
Not balanced or not checked.

The same reaction in each source database:
- BiGG M16N6Tg (Alpha-1,6-mannosyl-glycoprotein 6-beta-N-acetylglucosaminyltransferase): H+ + ((N-acetyl-D-glucosaminyl)4-(alpha-D-mannosyl)2-beta-D-mannosyl-diacetylchitobiosyl)-L-asparagine (protein) + UDP C9H11N2O12P2 = ((N-acetyl-D-glucosaminyl)3-(alpha-D-mannosyl)2-beta-D-mannosyl-diacetylchitobiosyl)-L-asparagine (protein) + UDP-N-acetyl-D-glucosamine
